Expression profile of candidate genes involved in soluble sugar metabolic pathway in pomegranate
Transcriptomic Profiling Uncovers Molecular Basis for Sugar and Acid Metabolism in Two Pomegranate (Punica granatum) Varieties. Ding Ke, et al. Foods. 2025 May;14(10). PMC12111560, F4

The expression profile of candidate genes involved in soluble sugar metabolic pathway in pomegranate. The heatmap of each DEG was constructed based on log2 (TPM) and the values were rowscaled. The color range from red to blue represents the log2 (TPM) value, in which red color denotes genes with high expression levels, and blue color means low expression. DHAP, dihydroxyacetone phosphate; Fru, fructose; F6P, fructose–6–phosphate; F1,6P, fructose–1,6–phosphate; Glu, glucose; G3P, glyceraldehyde 3–phosphate; G–6–P, glucose–6–phosphate; Suc, sucrose; S–6–P, sucrose–6–phosphate;SPP, sucrose phosphatase phosphorylase. The probable direction of reversible reactions is indicated by the large arrow
